Metabolic pathway gene association network
Critical radicle length window governing loss of dehydration tolerance in germinated Perilla seeds: insights from physiological and transcriptomic analyses. Minghao Chen, et al. BMC Plant Biol. 2024;24(NA). PMC11566475, F9

The metabolic pathway gene association network. Pearson correlation coefficient was used to analyze the correlation of DEGs in the four pathways. The correlation index > 0.983 was set as the cut-off for correlation analysis. The results were displayed by Cytoscape software. Different colors indicate different functional genes. Table S13 legend for a detailed explanation of the sample name

Automatic matches of the figure's words to Homo sapiens gene names (unchecked): TUBB, SC5D, CCN2, CDC20, WEE1
